EC 1.1.5.5: alcohol dehydrogenase (quinone) (BRENDA) (part 4 of 4)
Reaction: ethanol + ubiquinone = acetaldehyde + ubiquinol

Protein in Pseudomonas putida KT 2240: studied in [Takeda 2013, Takeda 2014]
Substrates and products in Pseudomonas putida KT 2240: 1-butanol + 2,6-dichlorophenolindophenol <=> butyraldehyde + reduced 2,6-dichlorophenolindophenol (82% activity compared to 1-propanol) [Takeda 2013]; 1-heptanol + 2,6-dichlorophenolindophenol <=> heptanal + reduced 2,6-dichlorophenolindophenol (44.1% activity compared to 1-propanol) [Takeda 2013]; 1-hexanol + 2,6-dichlorophenolindophenol <=> hexanal + reduced 2,6-dichlorophenolindophenol (62.2% activity compared to 1-propanol) [Takeda 2013]; benzyl alcohol + 2,6-dichlorophenolindophenol <=> benzaldehyde + reduced 2,6-dichlorophenolindophenol (3.9% activity compared to 1-propanol) [Takeda 2013]; ethanol + 2,6-dichlorophenolindophenol <=> acetaldehyde + reduced 2,6-dichlorophenolindophenol [Takeda 2013]; 1-propanol + 2,6-dichlorophenolindophenol -> propionaldehyde + reduced 2,6-dichlorophenolindophenol [Takeda 2014]; ethanol + 2,6-dichlorophenolindophenol -> acetaldehyde + reduced 2,6-dichlorophenolindophenol [Takeda 2014]

Protein in Komagataeibacter intermedius JK3: adh (Q335V9) (adh, fragment; gene adh) [Trcek 2006]; genes adhA and adhB, encoding the two subunits [Yakushi 2010]
Natural substrates and products in Komagataeibacter intermedius JK3: the enzyme activity is correlated with resistance to acetic acid, due to lower enzyme activity in the organism, the growth of Gluconacetobacter intermedius on high acetic acid concentrations is limited, overview [Trcek 2006]; ethanol + ubiquinone -> acetaldehyde + ubiquinol [Yakushi 2010]; broad substrate specificity of PQQ-ADH [Yakushi 2010]
Substrates and products in Komagataeibacter intermedius JK3: ethanol + 2,6-dichlorophenol indophenol -> acetaldehyde + reduced 2,6-dichlorophenol indophenol (with phenazine methosulfonate) [Trcek 2006]

Protein in Komagataeibacter xylinus IFO 13693: studied in [Chavez-Pacheco 2010]
Substrates and products in Komagataeibacter xylinus IFO 13693: ethanol + 2,6-dichlorophenolindophenol -> acetaldehyde + reduced 2,6-dichlorophenolindophenol (88% activity compared to n-butanol) [Chavez-Pacheco 2010]; ethanol + ferricyanide -> acetaldehyde + ferrocyanide (91% activity compared to n-butanol) [Chavez-Pacheco 2010]; ethanol + phenazine methosulfate + 2,6-dichlorophenolindophenol -> ? [Chavez-Pacheco 2010]; glutaraldehyde + ferricyanide -> ? (8% activity compared to n-butanol. The enzyme also oxidizes aldehydes, however the affinity for alcohols is at least twice as high) [Chavez-Pacheco 2010]; purified ADH oxidizes primary alcohols (C2-C6) but not methanol [Chavez-Pacheco 2010]

Protein in Pseudogluconobacter saccharoketogenes IFO 14464: adh (Q93RE9) [Rozeboom 2015]
Substrates and products in Pseudogluconobacter saccharoketogenes IFO 14464: D-glucose + 2,6-dichlorophenolindophenol -> ? + reduced 2,6-dichlorophenolindophenol (100% activity) [Rozeboom 2015]; ethanol + 2,6-dichlorophenolindophenol -> acetaldehyde + reduced 2,6-dichlorophenolindophenol (16% activity compared to D-glucose) [Rozeboom 2015]; methanol + 2,6-dichlorophenolindophenol -> formaldehyde + reduced 2,6-dichlorophenolindophenol (3.0% activity compared to D-glucose) [Rozeboom 2015]; n-butanol + 2,6-dichlorophenolindophenol -> butyraldehyde + reduced 2,6-dichlorophenolindophenol (241% activity compared to D-glucose) [Rozeboom 2015]; n-propanol + 2,6-dichlorophenolindophenol -> propionaldehyde + reduced 2,6-dichlorophenolindophenol (120% activity compared to D-glucose) [Rozeboom 2015]

Protein in Acetobacter pasteurianus IFO3191 / Acetobacter pasteurianus MSU10: studied in [Kanchanarach 2010]; genes adhA, adhB, and adhS encoding the three subunits [Yakushi 2010]
Natural substrates and products in Acetobacter pasteurianus IFO3191 / Acetobacter pasteurianus MSU10: ethanol + ubiquinone -> acetaldehyde + ubiquinol [Kanchanarach 2010, Yakushi 2010]; broad substrate specificity of PQQ-ADH [Yakushi 2010]
Substrates and products in Acetobacter pasteurianus IFO3191 / Acetobacter pasteurianus MSU10: PQQ-ADH has a Q-1 reductase activity at acidic pH 4.0-5.0 [Yakushi 2010]

Protein in Azospirillum brasilense: studied in [Singh 2017]
Function in Azospirillum brasilense: physiological function (the enzyme plays an important role in the catabolism of alcohols in bacteria. Inactivation of exaA affects the growth of Azospirillum brasilense on glycerol) [Singh 2017]
Expression in Azospirillum brasilense: up-regulated (induced by glycerol) [Singh 2017]
Names used in Azospirillum brasilense: exaA [Singh 2017]; quinoprotein alcohol dehydrogenase [Singh 2017]

Protein in Gluconobacter sp. DSM 3504 / ATCC 15163: studied in [Ramanavicius 1999, Laurinavicius 2004, Razumiene 2000, Aquino Neto 2013]
Natural substrates and products in Gluconobacter sp. DSM 3504 / ATCC 15163: acetaldehyde + ubiquinol <=> ethanol + ubiquinone [Aquino Neto 2013]; ethanol + ubiquinone <=> acetaldehyde + ubiquinol [Aquino Neto 2013]
Substrates and products in Gluconobacter sp. DSM 3504 / ATCC 15163: ethanol + acceptor -> acetaldehyde + reduced acceptor (direct electron-transfer processes between the polypyrrole entrapped quinohemoprotein alcohol dehydrogenase and a platinum electrode take place via the conducting-polymer network, mechanism modelling, overview) [Ramanavicius 1999]

Protein in Gluconobacter oxydans IFO 12528: constitutive enzyme [Matsushita 2008]
Natural substrates and products in Gluconobacter oxydans IFO 12528: ethanol + ubiquinone -> acetaldehyde + ubiquinol (the enzyme is required for the non-energy producing, cyanide-insensitive bypass oxidase activity) [Matsushita 2008]
Substrates and products in Gluconobacter oxydans IFO 12528: ethanol + pyrroloquinoline quinone <=> acetaldehyde + pyrroloquinoline quinol [Matsushita 2008]; ethanol + ubiquinone -> acetaldehyde + ubiquinol (electron transfer mechanism, intramolecular transfer of electrons from pyrroloquinoline quinone to ubiquinone and the quinone binding sites, overview) [Matsushita 2008]

Protein in Komagataeibacter europaeus V3 / LMG 18494: studied in [Trcek 2007, Yakushi 2010]
Natural substrates and products in Komagataeibacter europaeus V3 / LMG 18494: the enzyme is involved in the cellular adaptation mechanism to high acetic acid concentrations, overview [Trcek 2007]; ethanol + ubiquinone -> acetaldehyde + ubiquinol [Yakushi 2010]; broad substrate specificity of PQQ-ADH [Yakushi 2010]

Protein in Acetobacter pasteurianus KKP584: genes adhA, adhB, and adhS encoding the three subunis [Yakushi 2010]
Natural substrates and products in Acetobacter pasteurianus KKP584: ethanol + ubiquinone -> acetaldehyde + ubiquinol [Yakushi 2010]; broad substrate specificity of PQQ-ADH [Yakushi 2010]
Substrates and products in Acetobacter pasteurianus KKP584: PQQ-ADH has a Q-1 reductase activity at acidic pH 4.0-5.0 [Yakushi 2010]

Protein in Acetobacter pasteurianus NCI1452: genes adhA, adhB, and adhS encoding the three subunits [Yakushi 2010]
Natural substrates and products in Acetobacter pasteurianus NCI1452: ethanol + ubiquinone -> acetaldehyde + ubiquinol [Yakushi 2010]; broad substrate specificity of PQQ-ADH [Yakushi 2010]
Substrates and products in Acetobacter pasteurianus NCI1452: PQQ-ADH has a Q-1 reductase activity at acidic pH 4.0-5.0 [Yakushi 2010]

Protein in Gluconobacter oxydans IFO12528: genes adhA, adhB, and adhS, encoding the three subunits [Yakushi 2010]
Natural substrates and products in Gluconobacter oxydans IFO12528: ethanol + ubiquinone -> acetaldehyde + ubiquinol [Yakushi 2010]; broad substrate specificity of PQQ-ADH [Yakushi 2010]; broad substrate specificity of PQQ-ADH. The organism shows enantiospecific oxidation of alcoholic compounds, e.g. oxidation of prochiral compound 2-methylpropane-1,3-diol to (R)-beta-hydroxyisobutyric acid with 83% enantiomeric excess [Yakushi 2010]

Protein in Leptosphaeria maculans: Yog1 (E5AE42) [Elliott 2013]
Function in Leptosphaeria maculans: physiological function (reduced expression of the transcriptional regulator C6TF leads to reduced expression of genes for polyketide synthase PKS2, P450, a cytochrome P450 monoxygenase, YogA, an alcohol dehydrogenase/quinone reductase, RTA1, a lipid transport exporter superfamily member and MFS, a Major Facilitator Superfamily transporter, as well as a marked reduction in phomenoic acid production) [Elliott 2013]
Names used in Leptosphaeria maculans: LEMA_P002680.1 [Elliott 2013]; YogA [Elliott 2013]

Protein in Gluconacetobacter diazotrophicus PAL5 (ATCC 49037): studied in [Gomez-Manzo 2010]
Substrates and products in Gluconacetobacter diazotrophicus PAL5 (ATCC 49037): ethanol + ferricyanide -> acetaldehyde + ferrocyanide [Gomez-Manzo 2010]; ethanol + phenazine methosulfate + 2,6-dichlorophenolindophenol -> ? [Gomez-Manzo 2010]

Protein in Acetobacter lovaniensis IFO3284: genes adhA, adhB, and adhS encoding the three subunits [Yakushi 2010]
Natural substrates and products in Acetobacter lovaniensis IFO3284: ethanol + ubiquinone -> acetaldehyde + ubiquinol [Yakushi 2010]; broad substrate specificity of PQQ-ADH [Yakushi 2010]

Protein in Gluconacetobacter diazotrophicus PAL5 / Gluconacetobacter polyoxogenes NBI1028: genes adhA and adhB, encoding the two subunits [Yakushi 2010]
Natural substrates and products in Gluconacetobacter diazotrophicus PAL5 / Gluconacetobacter polyoxogenes NBI1028: ethanol + ubiquinone -> acetaldehyde + ubiquinol [Yakushi 2010]; broad substrate specificity of PQQ-ADH [Yakushi 2010]

Protein in Frateuria aurantia LMG 1558: genes adhA and adhB encoding subunits I and II [Treek 2013]
Natural substrates and products in Frateuria aurantia LMG 1558: ethanol + ubiquinone -> acetaldehyde + ubiquinol [Treek 2013]
Substrates and products in Frateuria aurantia LMG 1558: substrate specificity, overview [Treek 2013]

Protein in Gluconobacter sp. 33: studied in [Aquino Neto 2013]
Application in Gluconobacter sp. 33: biofuel production (comparison of a direct electron transfer bioanode containing both PQQ-ADH (pyrroloquinoline quinone-dependent alcohol dehydrogenase) and PQQ-AldDH (PQQ-dependent aldehyde dehydrogenase) immobilized onto different modified electrode surfaces employing either a tetrabutylammonium-modified Nafion membrane polymer or polyamidoamine (PAMAM) dendrimers. The prepared bioelectrodes are able to undergo direct electron transfer onto glassy carbon surface in the presence as well as the absence of multi-walled carbon nanotubes, also, in the latter case a relevant shift in the oxidation peak of about 180 mV vs. saturated calomel electrode is observed) [Aquino Neto 2013]
Names used in Gluconobacter sp. 33: PQQ-ADH [Aquino Neto 2013]

Protein in Acetobacter pasteurianus IFO3284: subsp lovaniensis [Kanchanarach 2010]
Natural substrates and products in Acetobacter pasteurianus IFO3284: ethanol + ubiquinone -> acetaldehyde + ubiquinol [Kanchanarach 2010]

Natural substrates and products in Gluconobacter sp. 33 (DSM Z 3504): acetaldehyde + ubiquinol <=> ethanol + ubiquinone [Aquino Neto 2013]; ethanol + ubiquinone <=> acetaldehyde + ubiquinol [Aquino Neto 2013]

Protein in Azoarcus sp. BH72: genes exaA2 and exaA3 [Krause 2011]
Natural substrates and products in Azoarcus sp. BH72: ethanol + ubiquinone -> acetaldehyde + ubiquinol [Krause 2011]

Protein in Gluconobacter sp. DSM 3504: studied in [Aquino Neto 2015]
Natural substrates and products in Gluconobacter sp. DSM 3504: ethanol + ubiquinone -> acetaldehyde + ubiquinol [Aquino Neto 2015]

Protein in Acetobacter sp. SKU 14: isolated in Thailand [Shinagawa 2006]

Protein in Leptosphaeria maculans JN3: Yog1 (E5AE42) [Elliott 2013]

Protein in Azospirillum brasilense Sp7: studied in [Singh 2017]

References:
[Ramanavicius 1999] Ramanavicius, A.; Habermuller, K.; Csoeregi, E.; Laurinavicius, V.; Schuhmann, W. Polypyrrole-entrapped quinohemoprotein alcohol dehydrogenase. Evidence for direct electron transfer via conducting-polymer chains (1999), Anal. Chem., 71, 3581-3586.
[Trcek 2006] Trcek, J.; Toyama, H.; Czuba, J.; Misiewicz, A.; Matsushita, K. Correlation between acetic acid resistance and characteristics of PQQ-dependent ADH in acetic acid bacteria (2006), Appl. Microbiol. Biotechnol., 70, 366-373.
[Shinagawa 2006] Shinagawa, E.; Toyama, H.; Matsushita, K.; Tuitemwong, P.; Theeragool, G.; Adachi, O. A novel type of formaldehyde-oxidizing enzyme from the membrane of Acetobacter sp. SKU 14 (2006), Biosci. Biotechnol. Biochem., 70, 850-857.
[Matsushita 2008] Matsushita, K.; Kobayashi, Y.; Mizuguchi, M.; Toyama, H.; Adachi, O.; Sakamoto, K.; Miyoshi, H. A tightly bound quinone functions in the ubiquinone reaction sites of quinoprotein alcohol dehydrogenase of an acetic acid bacterium, Gluconobacter suboxydans (2008), Biosci. Biotechnol. Biochem., 72, 2723-2731.
[Laurinavicius 2004] Laurinavicius, V.; Razumiene, J.; Ramanavicius, A.; Ryabov, A.D. Wiring of PQQ-dehydrogenases (2004), Biosens. Bioelectron., 20, 1217-1222.
[Razumiene 2000] Razumiene, J.; Meskys, R.; Gureviciene, V.; Laurinavicius, V.; Reshetova, M.D.; Ryabov, A.D. 4-Ferrocenylphenol as an electron transfer mediator in PQQ-dependent alcohol and glucose dehydrogenase-catalyzed reactions (2000), Electrochem. Commun., 2, 307-311.
[Trcek 2007] Trcek, J.; Jernejc, K.; Matsushita, K. The highly tolerant acetic acid bacterium Gluconacetobacter europaeus adapts to the presence of acetic acid by changes in lipid composition, morphological properties and PQQ-dependent ADH expression (2007), Extremophiles, 11, 627-635.
[Chavez-Pacheco 2010] Chavez-Pacheco, J.L.; Contreras-Zentella, M.; Membrillo-Hernandez, J.; Arreguin-Espinoza, R.; Mendoza-Hernandez, G.; Gomez-Manzo, S.; Escamilla, J.E. The quinohaemoprotein alcohol dehydrogenase from Gluconacetobacter xylinus: molecular and catalytic properties (2010), Arch. Microbiol., 192, 703-713.
[Gomez-Manzo 2010] Gomez-Manzo, S.; Solano-Peralta, A.; Saucedo-Vazquez, J.P.; Escamilla-Marvan, J.E.; Kroneck, P.M.; Sosa-Torres, M.E. The membrane-bound quinohemoprotein alcohol dehydrogenase from Gluconacetobacter diazotrophicus PAL5 carries a [2Fe-2S] cluster (2010), Biochemistry, 49, 2409-2415.
[Kanchanarach 2010] Kanchanarach, W.; Theeragool, G.; Yakushi, T.; Toyama, H.; Adachi, O.; Matsushita, K. Characterization of thermotolerant Acetobacter pasteurianus strains and their quinoprotein alcohol dehydrogenases (2010), Appl. Microbiol. Biotechnol., 85, 741-751.
[Yakushi 2010] Yakushi, T.; Matsushita, K. Alcohol dehydrogenase of acetic acid bacteria: structure, mode of action, and applications in biotechnology (2010), Appl. Microbiol. Biotechnol., 86, 1257-1265.
[Treek 2013] Treek, J.; Matsushita, K. A unique enzyme of acetic acid bacteria, PQQ-dependent alcohol dehydrogenase, is also present in Frateuria aurantia (2013), Appl. Microbiol. Biotechnol., 97, 7369-7376.
[Aquino Neto 2013] Aquino Neto, S.; Suda, E.; Xu, S.; Meredith, M.; De Andrade, A.; Minteer, S. Direct electron transfer-based bioanodes for ethanol biofuel cells using PQQ-dependent alcohol and aldehyde dehydrogenases (2013), Electrochim. Acta, 87, 323-329.
[Krause 2011] Krause, A.; Bischoff, B.; Miche, L.; Battistoni, F.; Reinhold-Hurek, B. Exploring the function of alcohol dehydrogenases during the endophytic life of Azoarcus sp. strain BH72 (2011), Mol. Plant Microbe Interact., 24, 1325-1332.
[Aquino Neto 2015] Aquino Neto, S.; Hickey, D.P.; Milton, R.D.; De Andrade, A.R.; Minteer, S.D. High current density PQQ-dependent alcohol and aldehyde dehydrogenase bioanodes (2015), Biosens. Bioelectron., 72, 247-254.
[Elliott 2013] Elliott, C.E.; Callahan, D.L.; Schwenk, D.; Nett, M.; Hoffmeister, D.; Howlett, B.J. A gene cluster responsible for biosynthesis of phomenoic acid in the plant pathogenic fungus, Leptosphaeria maculans (2013), Fungal Genet. Biol., 53, 50-58.
[Takeda 2013] Takeda, K.; Matsumura, H.; Ishida, T.; Samejima, M.; Igarashi, K.; Nakamura, N.; Ohno, H. The two-step electrochemical oxidation of alcohols using a novel recombinant PQQ alcohol dehydrogenase as a catalyst for a bioanode (2013), Bioelectrochemistry, 94, 75-78.
[Takeda 2014] Takeda, K.; Ishida, T.; Igarashi, K.; Samejima, M.; Nakamura, N.; Ohno, H. Effect of amines as activators on the alcohol-oxidizing activity of pyrroloquinoline quinone-dependent quinoprotein alcohol dehydrogenase (2014), Biosci. Biotechnol. Biochem., 78, 1195-1198.
[Rozeboom 2015] Rozeboom, H.J.; Yu, S.; Mikkelsen, R.; Nikolaev, I.; Mulder, H.J.; Dijkstra, B.W. Crystal structure of quinone-dependent alcohol dehydrogenase from Pseudogluconobacter saccharoketogenes. A versatile dehydrogenase oxidizing alcohols and carbohydrates (2015), Protein Sci., 24, 2044-2054.
[Singh 2017] Singh, V.S.; Dubey, A.P.; Gupta, A.; Singh, S.; Singh, B.N.; Tripathi, A.K. Regulation of a glycerol-induced quinoprotein alcohol dehydrogenase by ?54 and a LuxR-type regulator in Azospirillum brasilense Sp7 (2017), J. Bacteriol., 199, e00035-17 .